Reaction: H(+) (MNXM1) + 3-dehydroshikimate (MNXM611) + NADPH (MNXM738702) = NADP(+) (MNXM5) + shikimate (MNXM602)
Mass and charge balanced.
Compounds:
- H(+) (MNXM1; mnx:PROTON), H, charge 1, SMILES [H+]
- 3-dehydroshikimate (MNXM611; chebi:16630), C7H7O5, charge -1, SMILES O=C([O-])C1=CC(=O)[C@@H](O)[C@H](O)C1
- NADPH (MNXM738702; chebi:57783), C21H26N7O17P3, charge -4, SMILES NC(=O)C1=CN([C@@H]2O[C@H](COP(=O)([O-])OP(=O)([O-])OC[C@H]3O[C@@H](N4C=NC5=C4N=CN=C5N)[C@H](OP(=O)([O-])[O-])[C@@H]3O)[C@@H](O)[C@H]2O)C=CC1
- NADP(+) (MNXM5; chebi:58349), C21H25N7O17P3, charge -3, SMILES NC(=O)C1=CC=C[N+]([C@@H]2O[C@H](COP(=O)([O-])OP(=O)([O-])OC[C@H]3O[C@@H](N4C=NC5=C4N=CN=C5N)[C@H](OP(=O)([O-])[O-])[C@@H]3O)[C@@H](O)[C@H]2O)=C1
- shikimate (MNXM602; chebi:36208), C7H9O5, charge -1, SMILES O=C([O-])C1=C[C@@H](O)[C@@H](O)[C@H](O)C1

The same reaction in each source database:
- BiGG: Nicotinamide adenine dinucleotide phosphate + Shikimate = 3-Dehydroshikimate + H+ + Nicotinamide adenine dinucleotide phosphate - reduced
- KEGG: Shikimate + NADP+ <=> 3-Dehydroshikimate + NADPH + H+
- MetaCyc: shikimate + NADP+ <= H+ + 3-dehydroshikimate + NADPH
- Rhea: shikimate + NADP(+) = 3-dehydroshikimate + NADPH + H(+)
- SABIO-RK: NADP+ + Shikimate = H+ + NADPH + 3-Dehydroshikimate
- ModelSEED: NADP + Shikimate = NADPH + H+ + 3-Dehydroshikimate
- VMH: Nicotinamide adenine dinucleotide phosphate - reduced + h + 3-Dehydroshikimate => Nicotinamide adenine dinucleotide phosphate + Shikimate

Names: Shikimate dehydrogenase; shikimate:NADP+ 3-oxidoreductase; Shikimate:NADP+ 3-oxidoreductase; 5-dehydroshikimate reductase; 5-dehydroshikimic reductase; AroE; DHS reductase; R02413; dehydroshikimic reductase; shikimate 5-dehydrogenase; shikimate dehdrogenase; shikimate dehydrogenase; shikimate oxidoreductase; shikimate:NADP+ 5-oxidoreductase; shikimate:NADP+ oxidoreductase; shikimatedehydrogenase; SHIKIMATE-5-DEHYDROGENASE-RXN.d; shikimate dehydrogenase (NADP(+)); quinate/shikimate dehydrogenase [NAD(P)(+)]
EC numbers: 1.1.1.25 (shikimate dehydrogenase (NADP(+))); 1.1.1.282 (quinate/shikimate dehydrogenase [NAD(P)(+)])
Source identifiers: BiGG SHK3Dr, BiGG SKDH, KEGG R02413, MetaCyc SHIKIMATE-5-DEHYDROGENASE-RXN, Rhea 17737, SABIO-RK 2351, ModelSEED rxn01740, ModelSEED rxn27110, VMH SHK3Dr
MetaNetX MNXR104378
